Induction, Doublesex1 gene
Key event 1206, AOP-Wiki

Level of organisation: Molecular
Cell type: eukaryotic cell
Component: process gene expression (GO:0010467), object protein doublesex (fruit fly) (PR:P23023), action increased
Upstream events: Activation, Juvenile hormone receptor
Downstream events: Induction, Male reproductive tract

Part of:
- Juvenile hormone receptor agonism leading to male offspring induction associated population decline (AOP 201, as key event)